Ptpre: innate immunity interactions
Curated in InnateDB. Organism: Mus musculus.

- SHC1 interacts with Ptpre (physical association). anti tag coimmunoprecipitation, epithelial cell, embryonic kidney cell line, PMID 18093973
- Shc1 interacts with Ptpre (physical association). coimmunoprecipitation, fibroblast, embryonic fibroblast cell line, PMID 18093973